EC 7.2.1.1: NADH:ubiquinone reductase (Na(+)-transporting)

Other names: Na(+)-NQR; Na(+)-translocating NADH-quinone reductase
Class: Translocases (EC 7.-.-.-) > Catalysing the translocation of inorganic cations (EC 7.2.-.-) > Linked to oxidoreductase reactions (EC 7.2.1.-)
Reaction catalysed:
- a ubiquinone + n Na(+)(in) + NADH + H(+) = a ubiquinol + n Na(+)(out) + NAD(+)
Rhea reactions: a ubiquinone + n Na(+)(in) + NADH + H(+) = a ubiquinol + n Na(+)(out) + NAD(+) (RHEA:47748)
Comments:
- An iron-sulfur flavoprotein, containing two covalently bound molecules of FMN, one non-covalently bound FAD, one riboflavin, and one [2Fe-2S] cluster.
- Formerly EC 1.6.5.8.
Cofactors recorded on its proteins: FMN (56), [2Fe-2S] cluster (56), FAD (56), riboflavin (1)

Swiss-Prot proteins (327 in 116 organisms):
- Actinobacillus pleuropneumoniae serotype 3 (strain JL03): nqrA (B0BS55), nqrE (B0BS59)
- Actinobacillus pleuropneumoniae serotype 5b (strain L20): nqrA (A3MYM2), nqrE (A3MYM6), nqrF (A3MYM7)
- Actinobacillus pleuropneumoniae serotype 7 (strain AP76): nqrA (B3GZZ2)
- Actinobacillus succinogenes (strain ATCC 55618 / DSM 22257 / CCUG 43843 / 130Z): nqrA (A6VLX6), nqrE (A6VLY0), nqrF (A6VLY1)
- Aeromonas hydrophila subsp. hydrophila (strain ATCC 7966 / DSM 30187 / BCRC 13018 / CCUG 14551 / JCM 1027 / KCTC 2358 / NCIMB 9240 / NCTC 8049): nqrD (A0KHC9), nqrE (A0KHD0)
- Aeromonas salmonicida (strain A449): nqrD (A4SQL7), nqrE (A4SQL6)
- Alcanivorax borkumensis (strain ATCC 700651 / DSM 11573 / NCIMB 13689 / SK2): nqrA (Q0VQR8), nqrE (Q0VQR4)
- Aliivibrio fischeri (strain ATCC 700601 / ES114) (Vibrio fischeri): nqrD (Q5E6X3), nqrE (Q5E6X2)
- Aliivibrio fischeri (strain MJ11) (Vibrio fischeri): nqrA (B5FBI0), nqrD (B5FBI3), nqrE (B5FBI4)
- Aliivibrio salmonicida (strain LFI1238) (Vibrio salmonicida (strain LFI1238)): nqrA (B6EIC3), nqrE (B6EIC7)
- Alteromonas macleodii (Pseudoalteromonas macleodii): nqrF (Q9LCJ3)
- Azotobacter vinelandii (strain DJ / ATCC BAA-1303): nqrB (C1DR03), nqrE (C1DR06)
- Cellvibrio japonicus (strain Ueda107) (Pseudomonas fluorescens subsp. cellulosa): nqrA (B3PFQ2), nqrE (B3PFQ6)
- Chlamydia abortus (strain DSM 27085 / S26/3) (Chlamydophila abortus): nqrB (Q5L6C0), nqrD (Q5L6C2)
- Chlamydia caviae (strain ATCC VR-813 / DSM 19441 / 03DC25 / GPIC) (Chlamydophila caviae): nqrA (Q824Y6), nqrB (Q823P2), nqrC (Q823P3), nqrD (Q823P4), nqrE (Q823P5), nqrF (Q821Q3)
- Chlamydia felis (strain Fe/C-56) (Chlamydophila felis): nqrB (Q253X4), nqrD (Q253X2), nqrF (Q255Y6)
- Chlamydia muridarum (strain MoPn / Nigg): nqrA (Q9PLU3), nqrB (Q9PKB6), nqrC (Q9PKB5), nqrD (Q9PKB4), nqrE (Q9PKB3), nqrF (Q9PLI3)
- Chlamydia pneumoniae (Chlamydophila pneumoniae): nqrA (Q9Z7G2), nqrB (Q9Z8B6), nqrC (Q9Z8B5), nqrD (Q9Z8B4), nqrE (Q9Z8B3), nqrF (Q9Z723)
- Chlamydia trachomatis serovar A (strain ATCC VR-571B / DSM 19440 / HAR-13): nqrA (Q3KL61), nqrB (Q3KM84), nqrD (Q3KM82), nqrE (Q3KM81), nqrF (Q3KKV3)
- Chlamydia trachomatis serovar D (strain ATCC VR-885 / DSM 19411 / UW-3/Cx): nqrA (O84639), nqrB (O84280), nqrC (O84281), nqrD (O84282), nqrE (O84283), nqrF (O84745)
- Chlamydia trachomatis serovar L2 (strain ATCC VR-902B / DSM 19102 / 434/Bu): nqrA (B0B8K9), nqrB (B0B7J4), nqrD (B0B7J6), nqrE (B0B7J7)
- Chlamydia trachomatis serovar L2b (strain UCH-1/proctitis): nqrA (B0BA88), nqrB (B0BBQ9), nqrD (B0BBR1), nqrE (B0BBR2)
- Chromohalobacter israelensis (strain ATCC BAA-138 / DSM 3043 / CIP 106854 / NCIMB 13768 / 1H11) (Chromohalobacter salexigens): nqrA (Q1QX86), nqrB (Q1QX85), nqrE (Q1QX82)
- Colwellia maris: nqrF (Q9K3E1)
- Colwellia psychrerythraea (Vibrio psychroerythus): nqrF (Q9LCJ2)
- Colwellia psychrerythraea (strain 34H / ATCC BAA-681) (Vibrio psychroerythus): nqrE (Q487D7)
- Dichelobacter nodosus (strain VCS1703A): nqrE (A5EUU4)
- Ectopseudomonas mendocina (strain ymp) (Pseudomonas mendocina): nqrB (A4XSP4), nqrE (A4XSP7)
- Glaesserella parasuis serovar 5 (strain SH0165) (Haemophilus parasuis): nqrA (B8F5U5), nqrE (B8F5U9)
- Haemophilus ducreyi (strain 35000HP / ATCC 700724): nqrA (Q7VNU9), nqrB (Q7VNU8), nqrC (Q7VNU7), nqrD (Q7VNU6), nqrE (Q7VNU5), nqrF (Q7VNU4)
- Haemophilus influenzae (strain 86-028NP): nqrA (Q4QP24), nqrB (Q4QP23), nqrD (Q4QP21), nqrE (Q4QP20), nqrF (Q4QP19)
- Haemophilus influenzae (strain ATCC 51907 / DSM 11121 / KW20 / Rd): nqrA (P43955), nqrB (O05011), nqrC (P43957), nqrD (P43958), nqrE (P71342), nqrF (O05012)
- Haemophilus influenzae (strain PittEE): nqrA (A5UAX1), nqrB (A5UAX2), nqrD (A5UAX4), nqrE (A5UAX5), nqrF (A5UAX6)
- Haemophilus influenzae (strain PittGG): nqrA (A5UFW8), nqrB (A5UFW9), nqrD (A5UFX1), nqrE (A5UFX2), nqrF (A5UFX3)
- Hahella chejuensis (strain KCTC 2396): nqrA (Q2SIQ1), nqrE (Q2SIP7)
- Histophilus somni (strain 129Pt) (Haemophilus somnus): nqrA (Q0I5X6), nqrE (Q0I5Y0), nqrF (Q0I5Y1)
- Histophilus somni (strain 2336) (Haemophilus somnus): nqrA (B0UWG2), nqrE (B0UWF8)
- Idiomarina loihiensis (strain ATCC BAA-735 / DSM 15497 / L2-TR): nqrE (Q5QYQ7), nqrF (Q5QYQ8)
- Klebsiella pneumoniae subsp. pneumoniae (strain ATCC 700721 / MGH 78578): nqrA (A6T521), nqrB (A6T522), nqrE (A6T525), nqrF (A6T526)
- Klebsiella variicola (strain 342) (Klebsiella pneumoniae): nqrA (B5Y1F1), nqrB (B5Y1F0)
- Mannheimia succiniciproducens (strain KCTC 0769BP / MBEL55E): nqrA (Q65VU4), nqrE (Q65VU8), nqrF (Q65VU9)
- Maridesulfovibrio salexigens (strain ATCC 14822 / DSM 2638 / NCIMB 8403 / VKM B-1763) (Desulfovibrio salexigens): nqrE (C6BWF6)
- Marinobacter nauticus (strain ATCC 700491 / DSM 11845 / VT8) (Marinobacter aquaeolei): nqrE (A1U1Y9)
- Marinomonas sp. (strain MWYL1): nqrA (A6VW08), nqrF (A6VW13)
- Methylococcus capsulatus (strain ATCC 33009 / NCIMB 11132 / Bath): nqrE (Q604Z9), nqrF (Q605A0)
- Moritella marina (Vibrio marinus): nqrF (Q9LCI9)
- Neisseria gonorrhoeae (strain ATCC 700825 / FA 1090): nqrA (Q5F6Y0), nqrD (Q5F6X7), nqrE (Q5F6X6), nqrF (Q5F6X5)
- Neisseria gonorrhoeae (strain NCCP11945): nqrA (B4RNF8), nqrE (B4RNG2)
- Neisseria meningitidis serogroup A / serotype 4A (strain DSM 15465 / Z2491): nqrA (Q9JVP8), nqrB (Q9JVP9), nqrC (Q9JVQ0), nqrD (Q9JVQ1), nqrE (Q9JVQ2), nqrF (Q9JVQ3)
- Neisseria meningitidis serogroup B (strain ATCC BAA-335 / MC58): nqrA (Q9K0M3), nqrB (Q9K0M4), nqrC (Q9K0M5), nqrD (Q9K0M6), nqrE (Q9K0M7), nqrF (Q9K0M8)
- Neisseria meningitidis serogroup C (strain 053442): nqrD (A9M2A8), nqrE (A9M2A7), nqrF (A9M2A6)
- Neisseria meningitidis serogroup C / serotype 2a (strain ATCC 700532 / DSM 15464 / FAM18): nqrA (A1KSH8), nqrD (A1KSH5), nqrE (A1KSH4), nqrF (A1KSH3)
- Nitrosomonas europaea (strain ATCC 19718 / CIP 103999 / KCTC 2705 / NBRC 14298): nqrE (Q82SE7)
- Pasteurella multocida (strain Pm70): nqrA (Q9CLB1), nqrB (Q9CLB0), nqrC (Q9CLA9), nqrD (Q9CLA8), nqrE (Q9CLA7), nqrF (Q9CLA6)
- Photobacterium phosphoreum: nqrF (Q9LCJ1)
- Photobacterium profundum (strain SS9): nqrD (Q6LTY6), nqrE (Q6LTY5)
- Photorhabdus laumondii subsp. laumondii (strain DSM 15139 / CIP 105565 / TT01) (Photorhabdus luminescens subsp. laumondii): nqrA (Q7N7F4), nqrD (Q7N7F1), nqrE (Q7N7F0)
- Proteus mirabilis (strain HI4320): nqrD (B4EUT7), nqrE (B4EUT8)
- Pseudoalteromonas atlantica (strain T6c / ATCC BAA-1087): nqrB (Q15YQ5), nqrD (Q15YQ3), nqrE (Q15YQ2), nqrF (Q15YQ1)
- Pseudoalteromonas haloplanktis (Alteromonas haloplanktis): nqrF (Q9LCJ4)
- Pseudoalteromonas translucida (strain TAC 125): nqrA (Q3IHR0), nqrD (Q3IHN8), nqrE (Q3IHN9)
- Pseudomonas aeruginosa (strain ATCC 15692 / DSM 22644 / CIP 104116 / JCM 14847 / LMG 12228 / 1C / PRS 101 / PAO1): nqrA (Q9HZK6), nqrB (Q9HZK7), nqrC (Q9HZK8), nqrD (Q9HZK9), nqrE (Q9HZL0), nqrF (Q9HZL1)
- Pseudomonas aeruginosa (strain LESB58): nqrB (B7UZT8), nqrD (B7UZU0), nqrE (B7UZU1)
- Pseudomonas aeruginosa (strain UCBPP-PA14): nqrA (Q02PG3), nqrB (Q02PG2), nqrD (Q02PG0), nqrE (Q02PF9), nqrF (Q02PF8)
- Pseudomonas paraeruginosa (strain DSM 24068 / PA7) (Pseudomonas aeruginosa (strain PA7)): nqrB (A6V398), nqrD (A6V3A0), nqrE (A6V3A1), nqrF (A6V3A2)
- Psychrobacter arcticus (strain DSM 17307 / VKM B-2377 / 273-4): nqrE (Q4FPV3), nqrF (Q4FPV2)
- Psychrobacter cryohalolentis (strain ATCC BAA-1226 / DSM 17306 / VKM B-2378 / K5): nqrE (Q1Q7Z8), nqrF (Q1Q7Z7)
- Psychrobacter sp. (strain PRwf-1): nqrE (A5WBL5)
- Psychromonas ingrahamii (strain DSM 17664 / CCUG 51855 / 37): nqrA (A1SSY3), nqrD (A1SSY6), nqrE (A1SSY7)
- Rhodopirellula baltica (strain DSM 10527 / NCIMB 13988 / SH1): nqrA (Q7UWS5), nqrE (Q7UWS1)
- Saccharophagus degradans (strain 2-40 / ATCC 43961 / DSM 17024): nqrA (Q21JS2), nqrE (Q21JR8)
- Serratia proteamaculans (strain 568): nqrA (A8GAB9), nqrD (A8GAC2), nqrE (A8GAC3), nqrF (A8GAC4)
- Shewanella amazonensis (strain ATCC BAA-1098 / SB2B): nqrA (A1S8N5)
- Shewanella baltica (strain OS155 / ATCC BAA-1091): nqrD (A3D139)
- Shewanella baltica (strain OS185): nqrD (A6WRX3)
- Shewanella baltica (strain OS195): nqrD (A9L0U1)
- Shewanella baltica (strain OS223): nqrD (B8EC46)
- Shewanella denitrificans (strain OS217 / ATCC BAA-1090 / DSM 15013): nqrA (Q12QK6), nqrD (Q12QK3), nqrE (Q12QK2), nqrF (Q12QK1)
- Shewanella frigidimarina (strain NCIMB 400): nqrA (Q086L3), nqrD (Q086L0)
- Shewanella halifaxensis (strain HAW-EB4): nqrD (B0TR00)
- Shewanella hanedai (Alteromonas hanedai): nqrF (Q9LCI8)
- Shewanella loihica (strain ATCC BAA-1088 / PV-4): nqrD (A3QGZ6)
- Shewanella oneidensis (strain ATCC 700550 / JCM 31522 / CIP 106686 / LMG 19005 / NCIMB 14063 / MR-1): nqrD (Q8EHV6)
- Shewanella pealeana (strain ATCC 700345 / ANG-SQ1): nqrD (A8H779)
- Shewanella piezotolerans (strain WP3 / JCM 13877): nqrD (B8CKC7)
- Shewanella putrefaciens (Pseudomonas putrefaciens): nqrF (Q9LCI7)
- Shewanella putrefaciens (strain CN-32 / ATCC BAA-453): nqrD (A4Y3Y9)
- Shewanella sediminis (strain HAW-EB3): nqrD (A8FYV9)
- Shewanella sp. (strain ANA-3): nqrD (A0KTQ7)
- Shewanella sp. (strain MR-4): nqrD (Q0HLP8)
- Shewanella sp. (strain MR-7): nqrD (Q0HY29)
- Shewanella sp. (strain W3-18-1): nqrD (A1RN03)
- Shewanella woodyi (strain ATCC 51908 / MS32): nqrD (B1KD43)
- Stutzerimonas stutzeri (strain A1501) (Pseudomonas stutzeri): nqrB (A4VMV3), nqrE (A4VMV0)
- Teredinibacter turnerae (strain ATCC 39867 / T7901): nqrA (C5BII1), nqrE (C5BII5)
- Tolumonas auensis (strain DSM 9187 / NBRC 110442 / TA 4): nqrA (C4LD51), nqrD (C4LD54), nqrE (C4LD55)
- Vibrio alginolyticus: nqrA (Q56586), nqrB (Q56587), nqrC (Q56582), nqrD (Q57095), nqrE (Q56589), nqrF (Q56584)
- Vibrio anguillarum (Listonella anguillarum): nqrA (Q75R64), nqrB (Q75R63), nqrC (Q75R62), nqrD (Q75R61), nqrE (Q75R60), nqrF (Q75R59)
- Vibrio atlanticus (strain LGP32) (Vibrio splendidus (strain Mel32)): nqrA (B7VKD2), nqrD (B7VKD5), nqrE (B7VKD6)
- Vibrio campbellii (strain ATCC BAA-1116): nqrA (Q9RFW1), nqrB (Q9RFW0), nqrC (Q9RFV9), nqrD (Q9RFV8), nqrE (Q9RFV7), nqrF (Q9RFV6)
- Vibrio cholerae serotype O1 (strain ATCC 39315 / El Tor Inaba N16961): nqrA (Q9KPS1), nqrB (Q9KPS2), nqrC (P0C6E0), nqrD (Q9X4Q6), nqrE (Q9X4Q7), nqrF (Q9X4Q8)
- Vibrio cholerae serotype O1 (strain ATCC 39541 / Classical Ogawa 395 / O395): nqrA (A5F5X1), nqrB (A5F5X0), nqrC (A5F5Y7), nqrD (A5F5Y6), nqrE (A5F5Y5), nqrF (A5F5Y4)
- Vibrio cholerae serotype O1 (strain M66-2): nqrD (C3LQ64), nqrE (C3LQ63)
- Vibrio parahaemolyticus serotype O3:K6 (strain RIMD 2210633): nqrA (Q87MA6), nqrB (Q87MA7), nqrC (Q87MA8), nqrD (Q87MA9), nqrE (Q87MB0), nqrF (Q9LCJ0)
- Vibrio vulnificus (strain CMCP6): nqrA (Q8DBJ6), nqrB (Q8DBJ5), nqrC (Q8DBJ4), nqrD (Q8DBJ3), nqrE (Q8DBJ2), nqrF (Q8DBJ1)
- Vibrio vulnificus (strain YJ016): nqrA (Q7MIC7), nqrB (Q7MIC8), nqrC (Q7MIC9), nqrD (Q7MID0), nqrE (Q7MID1), nqrF (Q7MID2)
- Yersinia enterocolitica serotype O:8 / biotype 1B (strain NCTC 13174 / 8081): nqrA (A1JNZ8), nqrD (A1JNZ5), nqrE (A1JNZ3), nqrF (A1JNZ2)
- Yersinia pestis: nqrA (Q8ZBZ0), nqrB (Q8ZBZ1), nqrC (Q8ZBZ2), nqrD (Q8ZBZ3), nqrE (Q9ZC45), nqrF (Q8ZBZ5)
- Yersinia pestis (strain Pestoides F): nqrD (A4TPL4), nqrE (A4TPL3), nqrF (A4TPL2)
- Yersinia pestis bv. Antiqua (strain Angola): nqrA (A9R2Y6), nqrD (A9R2Y3)
- Yersinia pestis bv. Antiqua (strain Antiqua): nqrD (Q1C4D3), nqrF (Q1C4D5)
- Yersinia pestis bv. Antiqua (strain Nepal516): nqrD (Q1CLE0), nqrE (Q1CLD9), nqrF (Q1CLD8)
- Yersinia pseudotuberculosis serotype I (strain IP32953): nqrA (Q66E06), nqrD (Q66E03), nqrF (Q66E01)
- Yersinia pseudotuberculosis serotype IB (strain PB1/+): nqrD (B2K647)
- Yersinia pseudotuberculosis serotype O:1b (strain IP 31758): nqrA (A7FLJ8), nqrD (A7FLJ5), nqrF (A7FLJ3)
- Yersinia pseudotuberculosis serotype O:3 (strain YPIII): nqrD (B1JII7)
